GSS (Homo sapiens): relations recorded in Comparative Toxicogenomics Database
Gene-to-gene relations here were derived automatically, often by joining two papers through a shared chemical. They need not mean that one gene acts on the other.

GSS changes the state of ABCC1 [PMID 15579473, 18487201]; AKR1B1 [PMID 11306073, 18487201]; ALB [PMID 18487201, 23791970]; APP [PMID 12182891, 21967774, 25673500]; AS3MT [PMID 18487201, 22955273, 25349987]; ATF4 [PMID 18487201, 24515801]; BID [PMID 16219905, 18487201]; CASP3 [PMID 12140745, 18487201, 18594523, 21967774, 24036456, 29115570]; CASP7 [PMID 18487201, 24515801]; CASP8 [PMID 18487201, 24515801]; CASP9 [PMID 21967774, 29115570]; CCL2 [PMID 10919993, 18487201]; CCL5 [PMID 10919993, 18487201]; CXCL8 [PMID 10919993, 18487201, 20457211]; CYP3A4 [PMID 18206979, 18487201]; FAS [PMID 16039944, 21967774]; GAPDH [PMID 18487201, 21827172]; GSTA1 [PMID 12147362, 18487201]; GSTA3 [PMID 15454730, 15595823, 18487201]; GSTM1 [PMID 18487201, 22085405]; GSTZ1 [PMID 9396740, 11327815, 12852784, 15173170, 18487201]; HMOX1 [PMID 17244614, 21967774]; HRAS [PMID 9345283, 18487201]; HSF1 [PMID 17244614, 21967774]; HSPA1A [PMID 17244614, 21967774].
GSS changes the state of IFNG [PMID 17079650, 18214930, 18487201]; IL10 [PMID 18214930, 18487201]; IL13 [PMID 17079650, 18214930, 18487201]; IL1B [PMID 20600710, 21967774]; IL4 [PMID 18214930, 18487201]; IL6 [PMID 17079650, 18487201]; MME [PMID 21967774, 25673500]; MMP2 [PMID 15147517, 18487201]; MMP9 [PMID 15147517, 17015178, 18487201]; NAT1 [PMID 20591428, 21967774]; NFKB1 [PMID 17640567, 18487201]; PARK7 [PMID 21967774, 23792957]; PARP1 [PMID 14660655, 16112521, 18487201, 21967774, 24036456, 24515801 and 2 more]; PTK2 [PMID 12140745, 14660655, 16823075, 17640567, 18487201, 18594523 and 2 more]; RELA [PMID 17640567, 18487201]; S100B [PMID 21967774, 30076900]; SELENOP [PMID 16451871, 21967774]; SIRT1 [PMID 18487201]; SLC22A4 [PMID 21967774, 25490951]; SOD1 [PMID 18487201, 31162603]; TF [PMID 10798623, 21967774]; TNF [PMID 17079650, 18487201, 20600710, 21967774]; TP53 [PMID 12807757, 18487201]; TXN [PMID 18321861, 21967774].
GSS controls production of Mercury [PMID 21967774]; glutathione [PMID 18487201].
GSS has its expression controlled by FGF2 [PMID 37664457]; NFE2L2 [PMID 21059386].
GSS has its state changed by ATOX1 [PMID 15359738, 32278528]; ATP7A [PMID 11350187, 14985339, 15359738, 15467011, 15923132, 21336677 and 5 more]; ATP7B [PMID 15359738, 16549536, 24368744, 24522273, 32278528]; CLDN3 [PMID 15359738, 23053666]; CLDN4 [PMID 15359738, 23053666]; MTHFR [PMID 15359738, 24583748]; SCO1 [PMID 15359738, 21563821]; SCO2 [PMID 15359738, 21563821, 23345593]; SELENBP1 [PMID 15359738, 23720494]; SLC31A1 [PMID 15359738, 25594011, 32278528]; SLC31A2 [PMID 15359738, 24522273]; SMIM1 [PMID 15359738, 23720494].
GSS is affected by (-)-epigallocatechin 3-gallate [PMID 18851785]; (-)-quinic acid [PMID 21751221]; 1,4-benzoquinone [PMID 21059386]; 17beta-estradiol [PMID 16705744]; 17beta-hydroxy-17-methylestra-4,9,11-trien-3-one [PMID 17152098]; 4,4'-sulfonyldiphenol [PMID 34186270]; Anetholtrithion [PMID 11213483]; Arsenic [PMID 18487201]; Bisphenol B [PMID 34186270]; Copper; FREE Fe [PMID 19073151]; Galactose [PMID 23274001]; Iron [PMID 19073151]; LY294002 [PMID 19073151]; N(alpha)-methyl-L-tryptophan [PMID 31054353]; N-methyl-N'-nitro-N-nitrosoguanidine [PMID 12634122]; Resveratrol [PMID 23557933, 37419272]; S-Adenosyl-L-methionine [PMID 20146260]; T-2 toxin [PMID 34581912]; all-trans-retinoic acid [PMID 33167477]; arecoline [PMID 17682004]; aristolochic acid A [PMID 33212167]; azathioprine [PMID 18222062]; bisphenol A [PMID 31601247, 33024228, 34186270, 37567409]; bisphenol F [PMID 34186270].
GSS is affected by butan-1-ol [PMID 29432896]; cadmium dichloride [PMID 24527689]; cadmium sulfide [PMID 27866839]; cisplatin [PMID 27392435, 27594783, 32428544]; cobalt dichloride [PMID 19376846]; copper(II) sulfate [PMID 19549813]; deoxynivalenol [PMID 35307453, 37419272]; ethyl methanesulfonate [PMID 23649840]; formaldehyde [PMID 23649840]; fulvestrant [PMID 31601247]; genistein [PMID 16705744]; hydrogen peroxide [PMID 19902159, 21751221]; hydroquinone [PMID 21059386]; ivermectin [PMID 32959892]; lithocholic acid [PMID 20146260]; mercaptopurine [PMID 18222062]; methyl methanesulfonate [PMID 23649840, 26011545]; methylmercury chloride [PMID 27180086]; paraoxon [PMID 24486155]; silver molecular entity [PMID 21182908]; sodium arsenite [PMID 12634122, 29361514, 32066060, 37956786]; triclosan [PMID 31714634]; ursodeoxycholic acid [PMID 19073151, 20146260]; valproic acid [PMID 25064622, 25979313, 28001369].